L3MBTL3: innate immunity interactions
Curated in InnateDB. Organism: Homo sapiens.

BYSL interacts with L3MBTL3 (physical association). two hybrid, PMID 25416956